EC 3.3.2.9: microsomal epoxide hydrolase (BRENDA) (part 1 of 6)
Reaction: 1-(4-methoxyphenyl)-N-methyl-N-[(3-methyloxetan-3-yl)methyl]methanamine + H2O = 2-({[(4-methoxyphenyl)methyl](methyl)amino}methyl)-2-methylpropane-1,3-diol
Class: Hydrolases > Acting on ether bonds > Ether hydrolases
Synonyms: E1-b', EC 3.3.2.3, Eha, EHb, EPHX 1, EPHX1, JH epoxide hydrolase, JHEH, juvenile hormone epoxide hydrolase, mEH, mEH-like protein, mEH1, mEPHX, microsomal epoxide hydrolase-like protein, microsomal xenobiotic epoxide hydrolase, More, PNSO hydrolase, SEH, styrene-epoxide hydrolase, Tcjheh-r1, Tcjheh-r3, XEHase, xenobiotic epoxide hydrolase
MetaCyc pathways: arachidonate metabolites biosynthesis; cutin biosynthesis
KEGG pathways: Arachidonic acid metabolism; Chloroalkane and chloroalkene degradation; Metabolism of xenobiotics by cytochrome P450; Microbial metabolism in diverse environments
BRENDA pathways: arachidonic acid metabolism

Wixtrom, R.N.; Hammock, B.D. Membrane-bound and soluble-fraction epoxide hydrolases (1985), Biochem. Pharmacol. Toxicol., 1, 1-93.
Organisms: Homo sapiens, Macaca mulatta, Mus musculus, Oryctolagus cuniculus, Rattus norvegicus
Substrates and products: cis-stilbene oxide + H2O -> (+)-(1R,2R)-1,2-diphenylethane-1,2-diol [Mus musculus, Homo sapiens, Rattus norvegicus, Oryctolagus cuniculus, Macaca mulatta]; clofibrate + H2O -> ? [Mus musculus, Homo sapiens, Rattus norvegicus, Oryctolagus cuniculus, Macaca mulatta]; di(2-ethylhexyl)phthalate + H2O -> ? [Mus musculus, Homo sapiens, Rattus norvegicus, Oryctolagus cuniculus, Macaca mulatta]; substrate specificity, no activity with 1,2,3,4,9,9-hexachloro-6,7-epoxy-1,4,41,5,6,7,8,8a-octahydro-1,4-methanonaphthalene,i.e. HEOM, 2-acetylaminofluorene, arochlor 1254, and benzopyrene 4,5-oxide, the cytosolic enzyme hydrates epoxides on cyclic systems very slowly, but hydrates a wide variety of aliphatic epoxides rapidly, trisubstituted terpenoid epoxides show low Km-valus, fatty acid and ester epoxides are hydrated very quickly [Macaca mulatta]; substrate specificity, no activity with 1,2,3,4,9,9-hexachloro-6,7-epoxy-1,4,41,5,6,7,8,8a-octahydro-1,4-methanonaphthalene,i.e. HEOM, 2-acetylaminofluorene, arochlor 1254, and benzopyrene 4,5-oxide, the cytosolic enzyme hydrates epoxides on cyclic sytems very slowly, but hydrates a wide variety of aliphatic epoxides rapidly, trisubstituted terpenoid epoxides show low Km-values, fatty acid and ester epoxides are hydrated very quickly [Mus musculus, Homo sapiens, Rattus norvegicus, Oryctolagus cuniculus]; styrene oxide + H2O -> 1-phenylethane-1,2-diol [Mus musculus]; styrene oxide + H2O -> 1-phenyl-ethane-1,2-diol [Homo sapiens, Rattus norvegicus, Oryctolagus cuniculus, Macaca mulatta]; trans-9,10-epoxystearate + H2O -> 9,10-dihydroxy-octadecanoic acid [Mus musculus, Homo sapiens, Rattus norvegicus, Oryctolagus cuniculus, Macaca mulatta]
Activators (+): induction of the enzyme by clofibrate and di(2-ethylhexyl)phthalate [Mus musculus, Homo sapiens, Rattus norvegicus, Oryctolagus cuniculus, Macaca mulatta]
Inhibitors (-): 1,1,1-Trichloropropene 2,3-oxide [Homo sapiens, Macaca mulatta, Mus musculus, Oryctolagus cuniculus, Rattus norvegicus]; 2-Bromo-4'-nitroacetophenone [Homo sapiens, Macaca mulatta, Mus musculus, Oryctolagus cuniculus, Rattus norvegicus]; Cu2+ [Homo sapiens, Macaca mulatta, Mus musculus, Oryctolagus cuniculus, Rattus norvegicus]
Specific activity: several analytical and activity assay methods [Mus musculus, Homo sapiens, Rattus norvegicus, Oryctolagus cuniculus, Macaca mulatta]
Localisation: soluble [Mus musculus, Homo sapiens, Rattus norvegicus, Oryctolagus cuniculus, Macaca mulatta]
Source tissue: kidney (high activity) [Mus musculus, Homo sapiens, Rattus norvegicus, Oryctolagus cuniculus, Macaca mulatta]; liver (high activity) [Mus musculus, Homo sapiens, Rattus norvegicus, Oryctolagus cuniculus, Macaca mulatta]; testis (low activity) [Mus musculus, Homo sapiens, Rattus norvegicus, Oryctolagus cuniculus, Macaca mulatta]
Purification: partially 2.4fold from liver using PEG precipitation, and to homogeneity by ion exchange, hydrophobic interaction chromatography, and hydroxylapatite chromatography [Mus musculus]; partially from liver [Homo sapiens, Oryctolagus cuniculus]

Seidegard, J.; DePierre, J.W. Microsomal epoxide hydrolase. Properties, regulation and function (1983), Biochim. Biophys. Acta, 695, 251-270.
Organisms: Oryctolagus cuniculus, Rattus norvegicus
Natural substrates and products: enzyme is involved in the metabolism of steroids, the microsomal enzyme plays a central role in both the inactivation of primary mutagenic and carcinogenic metabolites of polycyclic aromatic hydrocarbons, and in activating these metabolites to even more toxic or mutagenic secondary products, enzyme production is induced by 3-methylcholanthrene, phenobarbital, trans-stilbene oxide, 2(3)-tert-butyl-4-hydroxyanisol or 2-acetylaminofluorene [Rattus norvegicus]
Substrates and products: 1,2,3,4,9,9-hexachloro-6,7-epoxy-1,4,41,5,6,7,8,8a-octahydro-1,4-methanonaphthalene + H2O -> ? [Rattus norvegicus, Oryctolagus cuniculus]; androstene oxide + H2O -> ? [Rattus norvegicus]; benzene oxide + H2O -> ? [Rattus norvegicus]; benzoanthracene 5,6-oxide + H2O -> ? [Rattus norvegicus]; benzopyrene 11,12-oxide + H2O -> ? [Rattus norvegicus]; benzopyrene 4,5-oxide + H2O -> (-)benzopyrene 4,5-dihydrodiol [Rattus norvegicus, Oryctolagus cuniculus]; benzopyrene 7,8-oxide + H2O -> ? [Rattus norvegicus]; benzopyrene 9,10-oxide + H2O -> ? [Rattus norvegicus]; cis-stilbene oxide + H2O -> ? [Rattus norvegicus, Oryctolagus cuniculus]; dibenzoanthracene + H2O -> ? [Rattus norvegicus]; estroxide + H2O -> ? [Rattus norvegicus]; naphthalene-1,2-oxide + H2O -> ? [Rattus norvegicus]; octene 1,2-oxide + H2O -> ? [Rattus norvegicus]; phenanthrene-9,10-oxide + H2O -> ? [Rattus norvegicus]; styrene 7,8-oxide + H2O -> styrene glycol [Rattus norvegicus]; trans-ethyl styrene oxide + H2O -> ? [Rattus norvegicus, Oryctolagus cuniculus]
Activators (+): 1(2-naphthyl)-2-phenylethanedione (stimulates) [Rattus norvegicus]; benzil (stimulates) [Rattus norvegicus]; chalcone epoxide (stimulates) [Rattus norvegicus]; clotrimazole (stimulates) [Rattus norvegicus]; ellipticine (stimulates) [Rattus norvegicus]; flavone (stimulates) [Rattus norvegicus]; Harmane (stimulates) [Rattus norvegicus]; Isoquinoline (stimulates) [Rattus norvegicus]; Metyrapone [Oryctolagus cuniculus]; Metyrapone (stimulates) [Rattus norvegicus]; nitroanisil (stimulates) [Rattus norvegicus]; norharmane (stimulates) [Rattus norvegicus]; p-anisil (stimulates) [Rattus norvegicus]
Localisation: microsome [Rattus norvegicus, Oryctolagus cuniculus]
Source tissue: liver [Rattus norvegicus, Oryctolagus cuniculus]
pH optimum: 8.9-9.4 (hydration of styrene 7,8-oxide) [Rattus norvegicus]
Storage: 0°C, 50 mM sodium phosphate buffer, pH 7.0, 2 months, stable [Rattus norvegicus]

Lu, A.Y.H.; Miwa, G.T. Molecular properties and biological functions of microsomal epoxide hydrase (1980), Annu. Rev. Pharmacol. Toxicol., 20, 513-531.
Organisms: Homo sapiens, Rattus norvegicus
Natural substrates and products: role in benzopyrene-induced mutagenesis and carcinogenesis [Rattus norvegicus]
Substrates and products: 7-methylbenzoanthracene + H2O -> ? [Rattus norvegicus]; benzopyrene 4,5-oxide + H2O -> (-)benzopyrene 4,5-dihydrodiol [Homo sapiens, Rattus norvegicus]; dibenzoanthracene + H2O -> ? [Rattus norvegicus]; octene 1,2-oxide + H2O -> ? [Homo sapiens, Rattus norvegicus]; styrene 7,8-oxide + H2O -> styrene glycol [Homo sapiens, Rattus norvegicus]
Inhibitors (-): Lipid (above the critrical micelle concentration gives kinetic pattern that mimics competitive inhibition) [Rattus norvegicus]
Localisation: microsome [Homo sapiens, Rattus norvegicus]
Source tissue: liver [Homo sapiens, Rattus norvegicus]

Oesch, F. Epoxide hydratase (1979), Prog. Drug Metab., 3, 253-301.
Organisms: Cavia porcellus, Felis catus, Mus musculus, Oryctolagus cuniculus, Pigeon, quail, Rattus norvegicus, Sus scrofa, toad, trout
Natural substrates and products: potent and selective induction by trans-stilbene oxide [Rattus norvegicus]
Substrates and products: 1,2,3,4,9,9-hexachloro-6,7-epoxy-1,4,41,5,6,7,8,8a-octahydro-1,4-methanonaphthalene + H2O -> ? [Cavia porcellus, Mus musculus, Rattus norvegicus, Sus scrofa, Oryctolagus cuniculus, Pigeon, Felis catus, toad, trout, quail]; benzopyrene 4,5-oxide + H2O -> (-)benzopyrene 4,5-dihydrodiol [Cavia porcellus, Mus musculus, Rattus norvegicus, Sus scrofa, Oryctolagus cuniculus, Pigeon, Felis catus, toad, trout, quail]; styrene oxide + H2O -> styrene glycol [Cavia porcellus, Mus musculus, Rattus norvegicus, Sus scrofa, Oryctolagus cuniculus, Pigeon, Felis catus, toad, trout, quail]
Localisation: microsome [Cavia porcellus, Mus musculus, Rattus norvegicus, Oryctolagus cuniculus, Felis catus]
Source tissue: adrenal gland [Cavia porcellus, Rattus norvegicus]; bladder [Rattus norvegicus]; brain [Cavia porcellus, Rattus norvegicus]; cecum [Rattus norvegicus]; colon [Rattus norvegicus]; dermis [Rattus norvegicus]; epidermis [Rattus norvegicus]; esophagus [Rattus norvegicus]; heart [Rattus norvegicus]; liver [Cavia porcellus, Mus musculus, Rattus norvegicus, Oryctolagus cuniculus]; lung [Rattus norvegicus, Oryctolagus cuniculus]; muscle (triceps) [Rattus norvegicus]; ovary [Rattus norvegicus]; prostate gland [Rattus norvegicus]; small intestine [Cavia porcellus, Rattus norvegicus]; spleen [Rattus norvegicus]; stomach (membranous and glandular) [Rattus norvegicus]; subcutis [Rattus norvegicus]; submandibular gland [Rattus norvegicus]; testis [Mus musculus, Rattus norvegicus, Oryctolagus cuniculus]; thymus [Rattus norvegicus]; tongue [Rattus norvegicus]; trachea [Rattus norvegicus]
Subunits: x * 49000, SDS-PAGE [Rattus norvegicus]
Molecular weight: 49000 Da (x * 49000, SDS-PAGE) [Rattus norvegicus]
pH optimum: 7.4 (hydration of benzopyrene 4,5-oxide) [Rattus norvegicus]; 8.9 (hydration of styrene oxide, Tris buffer) [Rattus norvegicus]; 8.9 (hydration of benzopyrene 7,8-oxide and benzopyrene 9,10-oxide) [Rattus norvegicus]; 9 [Mus musculus]; 9 (hydration of styrene oxide in sodium phosphate buffer) [Rattus norvegicus]; 9.4 (somewhat higher than, hydration of styrene oxide in glycine buffer) [Rattus norvegicus]

Oesch, F. Epoxide hydratase (1977), Mises Point Biochim. Pharmacol., 1, 127-148.
Organisms: Cavia porcellus, Homo sapiens, Macaca mulatta, Mus musculus, Oryctolagus cuniculus, Rattus norvegicus
Protein: enzyme activity is about 2.5 to 3 times higher in male than in female [Rattus norvegicus]
Natural substrates and products: the enzyme is expected to play a purely protective role with respect to epoxides metabolically produced from pharmaceutical drugs [Homo sapiens]
Inhibitors (-): 3,3,3-trichloropropene oxide [Cavia porcellus, Homo sapiens, Rattus norvegicus]
KM: 0.67 mM for styrene oxide [Rattus norvegicus]
Specific activity: 0.516 µmol/min/mg [Rattus norvegicus]
Localisation: microsome [Cavia porcellus, Mus musculus, Homo sapiens, Rattus norvegicus, Oryctolagus cuniculus]
Source tissue: adrenal gland [Cavia porcellus, Homo sapiens, Rattus norvegicus]; bladder [Rattus norvegicus]; brain [Cavia porcellus, Rattus norvegicus]; cecum [Rattus norvegicus]; colon [Rattus norvegicus]; dermis [Rattus norvegicus]; epidermis [Rattus norvegicus]; esophagus [Rattus norvegicus]; heart [Rattus norvegicus]; kidney [Mus musculus, Homo sapiens, Rattus norvegicus, Oryctolagus cuniculus, Macaca mulatta]; liver [Cavia porcellus, Mus musculus, Homo sapiens, Rattus norvegicus, Oryctolagus cuniculus, Macaca mulatta]; lung [Rattus norvegicus, Oryctolagus cuniculus]; muscle (triceps) [Rattus norvegicus]; ovary [Rattus norvegicus]; prostate gland [Rattus norvegicus]; small intestine [Cavia porcellus, Rattus norvegicus]; spleen [Rattus norvegicus]; stomach (membranous and glandular) [Rattus norvegicus]; subcutis [Rattus norvegicus]; submandibular gland [Rattus norvegicus]; testis [Mus musculus, Homo sapiens, Rattus norvegicus, Oryctolagus cuniculus, Macaca mulatta]; thymus [Rattus norvegicus]; tongue [Rattus norvegicus]; trachea [Rattus norvegicus]
Subunits: x * 49000, SDS-PAGE [Homo sapiens, Rattus norvegicus]
Molecular weight: 49000 Da (x * 49000, SDS-PAGE) [Homo sapiens, Rattus norvegicus]
pH optimum: 8.9 (hydration of styrene oxide, Tris buffer) [Rattus norvegicus]; 9 [Mus musculus]; 9 (hydration of styrene oxide in sodium phosphate buffer) [Rattus norvegicus]
Thermal stability: 25 °C (pH 7.0, 5 h, stable) [Rattus norvegicus]; 37 °C [Mus musculus, Homo sapiens]; 37 °C (pH 7.0, 24 h, less than 10% inactivation) [Rattus norvegicus]
Storage: 0°C, 50 mM sodium phosphate buffer, pH 7.0, 2 months, stable [Rattus norvegicus]

Oesch, F.; Daly, J. Solubilization, purification, and properties of a hepatic epoxide hydrase (1971), Biochim. Biophys. Acta, 227, 692-697.
Organisms: Cavia porcellus
Substrates and products: styrene oxide + H2O -> styrene glycol
Cofactors: no cofactos required
Inhibitors (-): Mersalyl (0.09 mM, 13% inhibition)
KM: 0.53 mM for styrene oxide
Specific activity: 0.842 µmol/min/mg
Localisation: microsome
Source tissue: liver
pH optimum: 8-9
pH range: 6.5-9.8 (pH 6.5: about 50% of maximal activity, pH 9.8: about 55% of maximal activity)

Oesch, F.; Jerina, D.M.; Daly, J.W. Substrate specificity of hepatic epoxide hydrase in microsomes and in a purified preparation: evidence for homologous enzymes (1971), Arch. Biochem. Biophys., 144, 253-261.
Organisms: Cavia porcellus
Substrates and products: 2,3-epoxypropyl ether + H2O -> ?; 4-chlorophenyl 2,3-epoxypropyl ether + H2O -> ?; bisnorsqualene oxide + H2O -> ?; indene-1,2-oxide + H2O -> ?; naphthalene-1,2-oxide + H2O -> ?; octene-1,2-oxide + H2O -> ?; phenanthrene-9,10-oxide + H2O -> ?; styrene oxide + H2O -> styrene glycol
Localisation: microsome
Source tissue: liver

Oesch, F. Purification and specificity of a human microsomal epoxide hydratase (1974), Biochem. J., 139, 77-88.
Organisms: Cavia porcellus, Homo sapiens, Rattus norvegicus
Substrates and products: 1-methyl-1-phenyloxirane + H2O -> ? [Homo sapiens]; cyclohexene oxide + H2O -> ? [Homo sapiens]; indene 1,2-oxide + H2O -> ? [Homo sapiens]; styrene oxide + H2O -> styrene glycol [Cavia porcellus, Homo sapiens, Rattus norvegicus]
Activators (+): 1-(2-cyanophenyl)-imidazole (2 mM, stimulates) [Cavia porcellus, Homo sapiens, Rattus norvegicus]; 1-(2-Isopropylphenyl)-imidazole (2 mM, stimulates) [Cavia porcellus, Homo sapiens, Rattus norvegicus]; ethanol (2.7 M, stimulates) [Cavia porcellus, Homo sapiens, Rattus norvegicus]; Metyrapone (2 mM, stimulates) [Cavia porcellus, Homo sapiens, Rattus norvegicus]
Inhibitors (-): 1,1-diphenyloxirane [Cavia porcellus, Homo sapiens, Rattus norvegicus]; 1-isopropyl-1-phenyloxirane [Cavia porcellus, Homo sapiens, Rattus norvegicus]; 1-methyl-1-phenyloxirane [Cavia porcellus, Homo sapiens, Rattus norvegicus]; 1-methylcyclohexene oxide [Cavia porcellus, Homo sapiens]; 3,3,3-trichloropropene oxide [Cavia porcellus, Homo sapiens, Rattus norvegicus]; 3,3,3-trifluoropropene oxide [Cavia porcellus, Homo sapiens, Rattus norvegicus]; 3,3-dimethylbutene oxide [Cavia porcellus, Homo sapiens, Rattus norvegicus]; 3-methylbutene 1,2-oxide [Cavia porcellus, Homo sapiens, Rattus norvegicus]; 3-methylcyclohexene oxide [Cavia porcellus, Homo sapiens, Rattus norvegicus]; 3-phenylpropene 1,2-oxide [Cavia porcellus, Homo sapiens, Rattus norvegicus]; cis-2-methyl-1-phenyloxirane [Cavia porcellus, Homo sapiens, Rattus norvegicus]; cis-stilbene oxide [Cavia porcellus, Homo sapiens, Rattus norvegicus]; Cyclohexene oxide [Cavia porcellus, Homo sapiens, Rattus norvegicus]; indene 1,2-oxide [Cavia porcellus, Homo sapiens, Rattus norvegicus]; m-bromostyrene oxide [Cavia porcellus, Homo sapiens, Rattus norvegicus]; m-nitrostyrene oxide [Cavia porcellus, Homo sapiens, Rattus norvegicus]; methyl-p-epoxymethylbenzoate [Cavia porcellus, Homo sapiens, Rattus norvegicus]; n-octene 1,2-oxide [Cavia porcellus, Homo sapiens, Rattus norvegicus]; naphthalene 1,2-oxide [Cavia porcellus, Homo sapiens, Rattus norvegicus]; p-bromostyrene oxide [Cavia porcellus, Homo sapiens, Rattus norvegicus]; p-chlorophenyl 2,3-epoxypropyl ether [Cavia porcellus, Homo sapiens, Rattus norvegicus]; p-nitrostyrene oxide [Cavia porcellus, Homo sapiens, Rattus norvegicus]; p-phenylstyrene oxide [Cavia porcellus, Homo sapiens, Rattus norvegicus]; propene oxide [Cavia porcellus, Homo sapiens, Rattus norvegicus]; styrene oxide [Cavia porcellus, Homo sapiens, Rattus norvegicus]
Specific activity: 0.118 µmol/min/mg [Homo sapiens]
Localisation: microsome [Cavia porcellus, Homo sapiens, Rattus norvegicus]
Source tissue: liver [Cavia porcellus, Homo sapiens, Rattus norvegicus]

Lu, A.Y.H.; Ryan, D.; Jerina, D.M.; Daly, J.W.; Levin, W. Liver microsomal expoxide hydrase. Solubilization, purification, and characterization (1975), J. Biol. Chem., 250, 8283-8288.
Organisms: Rattus norvegicus
Activators (+): 1-(2-Isopropylphenyl)-imidazole (stimulates); Metyrapone (stimulates)
Inhibitors (-): iodoacetamide (0.1 mM, 15% inhibition); p-hydroxymercuribenzoate (0.1 mM, 15% inhibition)
Localisation: microsome
Source tissue: liver
Subunits: x * 53000-54000, SDS-PAGE

Bentley, P.; Oesch, F. Purification of rat liver epoxide hydratase to apparent homogeneity (1975), FEBS Lett., 59, 291-295.
Organisms: Rattus norvegicus
Substrates and products: benzopyrene 4,5-oxide + H2O -> (-)benzopyrene 4,5-dihydrodiol; p-chlorophenyl-2,3-epoxypropylether + H2O -> ?; styrene oxide + H2O -> styrene glycol
Specific activity: 0.516 µmol/min/mg
Source tissue: liver
Subunits: x * 49000, SDS-PAGE
Molecular weight: 49000 Da (x * 49000, SDS-PAGE)
Thermal stability: 25 °C (pH 7.0, 5 h, stable); 37 °C (pH 7.0, 24 h, less than 10% inactivation)
Storage: 0°C, 50 mM sodium phosphate buffer, pH 7.0, 2 months, stable

Knowles, R.G.; Burchell, B. A simple method for purification of epoxide hydratase from rat liver (1977), Biochem. J., 163, 381-383.
Organisms: Rattus norvegicus
Substrates and products: styrene oxide + H2O -> styrene glycol
Specific activity: 0.479 µmol/min/mg
Localisation: microsome
Source tissue: liver
Subunits: x * 49500 SDS-PAGE
Molecular weight: 49500 Da (x * 49500 SDS-PAGE)

Bentley, P.; Oesch, F. Properties and amino acid composition of pure epoxide hydratase (1975), FEBS Lett., 59, 296-299.
Organisms: Rattus norvegicus
Substrates and products: styrene oxide + H2O -> styrene glycol
KM: 0.67 mM for styrene oxide
Localisation: microsome
Source tissue: liver
Subunits: x * 49000, SDS-PAGE
Molecular weight: 49000 Da (x * 49000, SDS-PAGE)
pH optimum: 8.9 (hydration of styrene oxide, Tris buffer); 9 (hydration of styrene oxide in sodium phosphate buffer); 9.4 (somewhat higher than, hydration of styrene oxide in glycine buffer)

Knowles, R.G.; Burchell, B. Mouse liver epoxide hydratase: purification and identity with the rat liver enzyme (1977), Biochem. Soc. Trans., 5, 731-732.
Organisms: Mus musculus
Substrates and products: styrene oxide + H2O -> styrene glycol
Localisation: microsome
Source tissue: liver
Subunits: x * 49500 SDS-PAGE
Molecular weight: 49500 Da (x * 49500 SDS-PAGE)

Lu, A.Y.H.; Levin, W. Purification and assay of liver microsomal epoxide hydrase (1978), Methods Enzymol., 52, 193-200.
Organisms: Rattus norvegicus
Substrates and products: 3-methylcholanthrene 11,12-oxide + H2O -> ?; benzoanthracene 5,6-oxide + H2O -> ?; benzopyrene 11,12-oxide + H2O -> ?; benzopyrene 4,5-oxide + H2O -> (-)benzopyrene 4,5-dihydrodiol; benzopyrene 7,8-oxide + H2O -> ?; benzopyrene 9,10-oxide + H2O -> ?; dibenzanthracene 5,6-oxide + H2O -> ?; naphthalene-1,2-oxide + H2O -> ?; octene 1,2-oxide + H2O -> ?; phenanthrene-9,10-oxide + H2O -> ?; styrene 7,8-oxide + H2O -> styrene glycol; styrene oxide + H2O -> styrene glycol
Activators (+): 1-(2-Isopropylphenyl)-imidazole (stimulates); Metyrapone (stimulates)
Inhibitors (-): Emulgen 911 (0.1%, 53% inhibition); iodoacetamide; p-hydroxymercuribenzoate
Specific activity: 0.596 µmol/min/mg
Localisation: microsome
Source tissue: liver

Yawetz, A.; Agosin, M. Epoxide hydrase in Trypanosoma cruzi epimastigotes (1979), Biochim. Biophys. Acta, 585, 210-219.
Organisms: Trypanosoma cruzi
Natural substrates and products: induced about threefold by 5 mM phenobarbital
Substrates and products: styrene oxide + H2O -> styrene glycol
Inhibitors (-): 1-chloro-2,3-epoxypropane (non-competitive inhibitor); 4-Chlorophenyl-2,3-epoxypropyl ether (competitive); juvenile hormone I (competitive); Lubrol (0.025%); Tween-80 (0.025%)
KM: 0.53 mM for styrene oxide
Source tissue: epimastigote
pH optimum: 8.5 (hydration of styrene oxide)

Bindel, U.; Sparrow, A.; Schmassmann, H.; Golan, M.; Bentley, P.; Oesch, F. Endogenous role of epoxide-hydratase. Development of a steroid epoxide-hydratase assay and properties of the enzyme (1979), Eur. J. Biochem., 97, 275-281.
Organisms: Rattus norvegicus
Substrates and products: benzopyrene 4,5-oxide + H2O -> (-)benzopyrene 4,5-dihydrodiol; estroxide + H2O -> ?; styrene oxide + H2O -> styrene glycol
Specific activity: highly sensitive and rapid radiometric assay
Source tissue: adrenal gland; kidney; liver; lung; ovary; testis

Lu, A.Y.H.; Thomas, P.E.; Ryan, D.; Jerina, D.M.; Levin, W. Purification of human liver microsomal epoxide hydrase. Differences in the properties of the human and rat enzymes (1979), J. Biol. Chem., 254, 5878-5881.
Organisms: Homo sapiens, Rattus norvegicus
Substrates and products: benzoanthracene 5,6-oxide + H2O -> ? [Homo sapiens, Rattus norvegicus]; benzopyrene 11,12-oxide + H2O -> ? [Rattus norvegicus]; benzopyrene 4,5-oxide + H2O -> (-)benzopyrene 4,5-dihydrodiol [Homo sapiens, Rattus norvegicus]; benzopyrene 7,8-oxide + H2O -> ? [Homo sapiens, Rattus norvegicus]; dibenzanthracene 5,6-oxide + H2O -> ? [Homo sapiens, Rattus norvegicus]; octene 1,2-oxide + H2O -> ? [Homo sapiens, Rattus norvegicus]; phenanthrene-9,10-oxide + H2O -> ? [Homo sapiens, Rattus norvegicus]; styrene 7,8-oxide + H2O -> styrene glycol [Homo sapiens, Rattus norvegicus]
Activators (+): Metyrapone [Rattus norvegicus]; Metyrapone (great stimulation of hydration of styrene 7,8-oxide and octene 1,2-oxide, slight stimulation of hydration of benzopyrane 4,5-oxide) [Homo sapiens]
Inhibitors (-): 2-Bromo-4'-nitroacetophenone [Homo sapiens, Rattus norvegicus]; Cyclohexene oxide [Homo sapiens, Rattus norvegicus]; Metyrapone (strong inhibition of hydration of benzopyrene 11,12-oxide and dibenzoanthracene 5,6-oxide) [Homo sapiens]
Specific activity: 0.618 µmol/min/mg [Homo sapiens]
Localisation: microsome [Homo sapiens, Rattus norvegicus]
Source tissue: liver [Homo sapiens, Rattus norvegicus]
Subunits: x * 49000, SDS-PAGE [Homo sapiens, Rattus norvegicus]
Molecular weight: 49000 Da (x * 49000, SDS-PAGE) [Homo sapiens, Rattus norvegicus]

Bornstein, W.A.; Levin, W.; Thomas, P.E.; Ryan, D.E.; Bresnick, E. Comparison of nuclear and microsomal epoxide hydrase from rat liver (1979), Arch. Biochem. Biophys., 197, 436-446.
Organisms: Rattus norvegicus
Substrates and products: benzoanthracene-9,10-oxide + H2O -> ?; benzopyrene 11,12-oxide + H2O -> ?; benzopyrene 4,5-oxide + H2O -> (-)benzopyrene 4,5-dihydrodiol; benzopyrene 7,8-oxide + H2O -> ?; benzopyrene 9,10-oxide + H2O -> ?; octene 1,2-oxide + H2O -> ?; phenanthrene-9,10-oxide + H2O -> ?; styrene 7,8-oxide + H2O -> styrene glycol
Activators (+): 3-methylcholanthrene (enhances nuclear hydration of phenanthrene-9,10-oxide, benzopyrene-11,12-oxide and octene-1,2-oxide, no significant effect on microsomal hydration); Metyrapone (stimulates); Phenobarbital (enhances nuclear and microsomal hydration of phenanthrene-9,10-oxide, benzopyrene-11,12-oxide and octene-1,2-oxide)
Localisation: microsome; nucleus
Subunits: x * 49000, SDS-PAGE
Molecular weight: 49000 Da (x * 49000, SDS-PAGE)

Guengerich, F.P.; Wang, P.; Mitchell, M.B.; Mason, P.S. Rat and human liver microsomal epoxide hydratase. Purification and evidence for the existence of multiple forms (1979), J. Biol. Chem., 254, 12248-12254.
Organisms: Homo sapiens, Rattus norvegicus
Substrates and products: 2-chloroethylene oxide + H2O -> ? [Homo sapiens, Rattus norvegicus]; 3-methylcholanthrene 11,12-oxide + H2O -> ? [Homo sapiens, Rattus norvegicus]; benzoanthracene 5,6-oxide + H2O -> ? [Homo sapiens, Rattus norvegicus]; benzopyrene 4,5-oxide + H2O -> (-)benzopyrene 4,5-dihydrodiol [Homo sapiens, Rattus norvegicus]; benzopyrene 7,8-oxide + H2O -> ? [Homo sapiens, Rattus norvegicus]; dibenzanthracene 5,6-oxide + H2O -> ? [Homo sapiens, Rattus norvegicus]; styrene 7,8-oxide + H2O -> styrene glycol [Homo sapiens, Rattus norvegicus]
Activators (+): Metyrapone (stimulates) [Homo sapiens, Rattus norvegicus]
Localisation: microsome [Homo sapiens, Rattus norvegicus]
Source tissue: liver [Homo sapiens, Rattus norvegicus]
Subunits: x * 50000, SDS-PAGE [Homo sapiens, Rattus norvegicus]
Molecular weight: 50000 Da (x * 50000, SDS-PAGE) [Homo sapiens, Rattus norvegicus]
Purification: multiple enzyme forms [Homo sapiens, Rattus norvegicus]

Ota, K.; Hammock, B.D. Cytosolic and microsomal epoxide hydrolases: differential properties in mammalian liver (1980), Science, 207, 1479-1481.
Organisms: Cavia porcellus, Mus musculus, Rattus norvegicus
Substrates and products: allylbenzene + H2O -> 3-phenylpropane-1,2-diol [Cavia porcellus, Mus musculus, Rattus norvegicus]; styrene oxide + H2O -> 1-phenylethane-1,2-diol [Cavia porcellus, Mus musculus, Rattus norvegicus]
Specific activity: 0.000085 µmol/min/mg (liver microsomes, substrate styrene oxide) [Mus musculus]; 0.000124 µmol/min/mg (liver microsomes, substrate styrene oxide) [Rattus norvegicus]; 0.00019 µmol/min/mg (liver microsomes, substrate allylbenzene oxide) [Mus musculus]; 0.00035 µmol/min/mg (liver microsomes, substrate allylbenzene oxide) [Rattus norvegicus]; 0.00043 µmol/min/mg (liver microsomes, substrate styrene oxide) [Cavia porcellus]; 0.0036 µmol/min/mg (liver microsomes, substrate allylbenzene oxide) [Cavia porcellus]
Localisation: microsome [Cavia porcellus, Mus musculus, Rattus norvegicus]
Source tissue: liver [Cavia porcellus, Mus musculus, Rattus norvegicus]
pH optimum: 7.4-9 (assay at) [Cavia porcellus, Mus musculus, Rattus norvegicus]
pH range: 7.4-9 [Cavia porcellus, Mus musculus, Rattus norvegicus]

Guenthner, T.M.; Bentley, P.; Oesch, F. Microsomal epoxide hydrolase (1981), Methods Enzymol., 77, 344-349.
Organisms: Rattus norvegicus
Substrates and products: styrene 7,8-oxide + H2O -> styrene glycol
Specific activity: 0.76 µmol/min/mg
Localisation: microsome
Source tissue: liver
Subunits: x * 49000, SDS-PAGE
Molecular weight: 49000 Da (x * 49000, SDS-PAGE)
Storage: -70°C, stable for months; 4°C, stable for up to 8 weeks

Vogel-Bindel, U.; Bentley, P.; Oesch, F. Endogenous role of microsomal epoxide hydrolase. Ontogenesis, induction inhibition, tissue distribution, immunological behaviour and purification of microsomal epoxide hydrolase with 16alpha,17alpha-epoxyandrostene-3-one as substrate (1982), Eur. J. Biochem., 126, 425-431.
Organisms: Rattus norvegicus
Substrates and products: androstene oxide + H2O -> ?; benzopyrene 4,5-oxide + H2O -> (-)benzopyrene 4,5-dihydrodiol; estroxide + H2O -> ? (16alpha,17alpha-epoxyestratrienol)
Inhibitors (-): androstene oxide (inhibits hydration of estroxide and styrene 7,8-oxide); Cyclohexene oxide (inhibits hydration of estroxide, androstene oxide and styrene 7,8-oxide); estroxide (inhibits hydration of androstene oxide and styrenen 7,8-oxide); sodium cholate (inhibits hydration of estroxide and androstene oxide); sodium deoxycholate (inhibits hydration of estroxide and androstene oxide); styrene 7,8-oxide (inhibits hydration of estroxide and androstene oxide); trans-stilbene oxide (inhibits hydration of estroxide, androstene oxide and styrene 7,8-oxide); trichloropropene oxide (inhibits hydration of estroxide, androstene oxide and styrene 7,8-oxide); Tween-80 (inhibits hydration of estroxide and androstene oxide)
Localisation: cytosol (no activity detected); microsome; mitochondrion (very low activity); rough endoplasmic reticulum; smooth endoplasmic reticulum
Source tissue: adrenal gland; liver; lung; ovary; testis

Wang, P.; Meijer, J.; Guengerich, F.P. Purification of human liver cytosolic epoxide hydrolase and comparison to the microsomal enzyme (1982), Biochemistry, 21, 5769-5776.
Organisms: Homo sapiens
Substrates and products: 4-nitrostyrene 7,8-oxide + H2O -> 1-(4-nitro)phenyl-ethane-1,2-diol (i.e. PNSO); benz[a]pyrene 4,5-oxide + H2O -> 4,5-dihydro-benzo[def]chrysene-4,5-diol; cis-8-ethylstyrene 7,8-oxide + H2O -> ?; substrate specificity; naphthalene 1,2-oxide + H2O -> naphthalene 1,2-diol; styrene 7,8-oxide + H2O -> 1-phenyl-ethane-1,2-diol; trans-8-ethylstyrene 7,8-oxide + H2O -> ? (i.e. TESO); trans-stilbene oxide + H2O -> ?
Localisation: microsome
Source tissue: liver
Subunits: x * 50000, SDS-PAGE; peptide mapping
Molecular weight: 50000 Da (x * 50000, SDS-PAGE)
Names used: PNSO hydrolase

Guengerich, F.P. Epoxide hydratase: properties and metabolic roles (1982), Rev. Biochem. Toxicol., 4, 5-30.
Organisms: Bos taurus, Cavia porcellus, Homo sapiens, Mus musculus, Rattus norvegicus
Natural substrates and products: enzyme is induced by a number of xenobiotics, the enzyme is thought to play a detoxifying role by preventing epoxides from reacting irreversibly with critical cellular macromolecules. Some evidence exists to support the hypothesis that microsomal epoxide hydrolase is closely associated with at least certain forms of cytochrome P-450, such association may influence the functional role of the microsomal epoxide hydrolase in the various pathways of bioactivation [Cavia porcellus, Mus musculus, Homo sapiens, Rattus norvegicus]
Substrates and products: (exo)-2,3-epoxynorbornane + H2O -> ? [Rattus norvegicus]; 1,2-epoxybutane + H2O -> 2-hydroxy-n-butanol [Rattus norvegicus]; 2,3-epoxypropyl-p-methoxyphenyl ether + H2O -> ? [Rattus norvegicus]; 2,3-epoxypropyl-p-methoxyphenyl ether + H2O -> 3-(3-methoxyphenoxy)propane-1,2-diol [Rattus norvegicus]; 2-bromoethylene oxide + H2O -> ? [Rattus norvegicus]; 2-chloroethylene oxide + H2O -> ? [Homo sapiens, Rattus norvegicus]; 3,3,3-trichloropropylene oxide + H2O -> ? [Rattus norvegicus]; 3-methylcholanthrene 11,12-oxide + H2O -> ? [Homo sapiens, Rattus norvegicus]; 4-chlorophenyl 2,3-epoxypropyl ether + H2O -> ? [Cavia porcellus, Rattus norvegicus]; 4-vinylcyclohexene dioxide + H2O -> ? (low activity) [Rattus norvegicus]; 7-methylbenzanthracene-5,6-oxide + H2O -> ? [Rattus norvegicus]; benzoanthracene 5,6-oxide + H2O -> ? [Homo sapiens, Rattus norvegicus]; benzopyrene 4,5-oxide + H2O -> (-)benzopyrene 4,5-dihydrodiol [Cavia porcellus, Mus musculus, Homo sapiens, Rattus norvegicus]; benzopyrene 7,8-oxide + H2O -> ? [Homo sapiens, Rattus norvegicus]; benzopyrene 9,10-oxide + H2O -> ? [Rattus norvegicus]; butadiene monoxide + H2O -> ? (low activity) [Rattus norvegicus]; cyclododecene-1,2-oxide + H2O -> ? [Rattus norvegicus]; cyclohexene-1,2-oxide + H2O -> ? [Rattus norvegicus]; dibenzanthracene 5,6-oxide + H2O -> ? [Homo sapiens, Rattus norvegicus]; dl-1,3-butadiene diepoxide + H2O -> ? (low activity) [Rattus norvegicus]; epibromhydrin + H2O -> ? [Rattus norvegicus]; epichlorhydrin + H2O -> 3-chloro-1,2-propanediol [Rattus norvegicus]; epifluorohydrin + H2O -> ? [Rattus norvegicus]; glycidyl methacrylate + H2O -> ? (low activity) [Rattus norvegicus]; naphthalene-1,2-oxide + H2O -> ? [Cavia porcellus, Homo sapiens, Rattus norvegicus]; octene 1,2-oxide + H2O -> ? [Homo sapiens, Rattus norvegicus]; p-nitrostyrene 7,8-oxide + H2O -> ? [Homo sapiens, Rattus norvegicus]; phenanthrene-9,10-oxide + H2O -> ? [Mus musculus, Homo sapiens, Rattus norvegicus]; propylene oxide + H2O -> ? (low activity) [Rattus norvegicus]; styrene 7,8-oxide + H2O -> styrene glycol [Homo sapiens, Rattus norvegicus]; trans-ethyl styrene oxide + H2O -> ? [Mus musculus]
KM: 0.35 mM for trans-beta-ethylstyrene oxide [Mus musculus]
Localisation: microsome [Cavia porcellus, Mus musculus, Homo sapiens, Rattus norvegicus, Bos taurus]
Source tissue: liver [Cavia porcellus, Mus musculus, Homo sapiens, Rattus norvegicus]
Subunits: x * 58000, SDS-PAGE [Homo sapiens]; x * 49000, SDS-PAGE [Homo sapiens, Rattus norvegicus]
Molecular weight: enzyme aggregates in absence of amphipathic detergents [Rattus norvegicus]; 49000 Da (x * 49000, SDS-PAGE) [Homo sapiens, Rattus norvegicus]; 58000 Da (x * 58000, SDS-PAGE) [Homo sapiens]; 130000 Da (gel filtration) [Mus musculus, Homo sapiens]; 600000 Da (enzyme aggregate formed in absence of amphiphathic detergents, gel filtration) [Rattus norvegicus]; 800000 Da (enzyme aggregate formed in absence of amphiphathic detergents, equilibrium sedimentation) [Rattus norvegicus]